A KEGG ortholog group

Functional classification:
* KEGG Orthology (KO) > Brite Hierarchies > Protein families: genetic information processing > Transcription factors
* Transcription factors > Eukaryotic type > Helix-turn-helix > Homeo domain Paired-related

The ortholog described above: divergent paired-related homeobox
KEGG ortholog K24894
Symbol: DPRX

Genes in model organisms:
* Homo sapiens (human): DPRX

References:
* Booth HA and Holland PW. Annotation, nomenclature and evolution of four novel homeobox genes expressed in the human germ line. Gene 387:7-14 (2007) PMID:17005330
